myh7 (ZFIN:ZDB-GENE-991123-5)
GO-CAM causal activity model. Organism: Danio rerio.

Annotated activities:
- myh7 acts causally upstream of or within embryonic heart tube development [expression pattern: PMID 10491254]
- myh7 acts causally upstream of or within ventricular cardiac myofibril assembly [mutant phenotype: PMID 17311471]